Organism: Homo sapiens

Regulation collected from pathway and interaction resources:
1. PLK1 (Serine/threonine-protein kinase PLK1) activates [this gene product] [PhosphoSite, REACH, RLIMS-P, SIGNOR, Sparser, iPTMnet; PMID 21880710, 28821723, 33946813]
2. Signalling regulators without a cited paper, each acts on [this gene product]: RPS6KA1, RPS6KA3 [PhosphoSite]
3. AR (Androgen receptor) regulates transcription of [this gene product] [HTRIdb; PMID 20610535]
4. E2F4 (Transcription factor E2F4) regulates transcription of [this gene product] [HTRIdb; PMID 17531812]
5. FOXP3 (Forkhead box protein P3) regulates transcription of [this gene product] [HTRIdb; PMID 20554955]
6. Phosphorylation at Ser335 by PLK1 [PhosphoSite, REACH, RLIMS-P, SIGNOR; PMID 21880710, 28821723]
7. Phosphorylation at Ser380 by PLK1 [PhosphoSite, REACH, SIGNOR, Sparser; PMID 21880710, 28821723, 33946813]
8. Phosphorylation at Ser483 by RPS6KA1 [PhosphoSite]; RPS6KA3 [PhosphoSite]
9. Phosphorylation at Ser548 by PLK1 [PhosphoSite, REACH, SIGNOR; PMID 21880710, 28821723]

Intercellular roles and location: intracellular, receptor

Target: RIOK2
Identifier: Q9BVS4
Protein name: Serine/threonine-protein kinase RIO2